MdpB1, C-methyltransferase (MITE MITE0000077; uniprot B0BLM5, genpept ABY66020.1)

Organism: Actinomadura madurae
Cluster: maduropeptin (MIBiG BGC0001008)
Cofactors: SAM
Auxiliary enzymes: MdpB2 (CoA ligase)

Reaction 1: methylation. C-methylation of methylsalicylic acid bound to coenzyme A. Auxiliary enzyme MdpB2 needed to load methylsalicylic acid on coenzyme A.
  Cc1cccc(O)c1C(=O)SCCNC(=O)CCNC(=O)[C@H](O)C(C)(C)COP(=O)(O)OP(=O)(O)OC[C@H]1O[C@@H](n2cnc3c(N)ncnc32)[C@H](O)[C@@H]1OP(=O)(O)O => Cc1ccc(C)c(C(=O)SCCNC(=O)CCNC(=O)[C@H](O)C(C)(C)COP(=O)(O)OP(=O)(O)OC[C@H]2O[C@@H](n3cnc4c(N)ncnc43)[C@H](O)[C@@H]2OP(=O)(O)O)c1O (Converts CoA-bound 6-methylsalicylic acid to 3,6-dimethylsalicylic acid) [intermediate]
  reaction SMARTS: [#6:1]-[#6:2]1:[#6:8](-[#6:9](-[#16:11]-[#6:12]-[#6:13]-[#7:14]-[#6:15](-[#6:17]-[#6:18]-[#7:19]-[#6:20](-[#6@@:22](-[#6:24](-[#6:27]-[#8:28]-[#15:29](-[#8:32]-[#15:33](-[#8:36]-[#6:37]/[#6@@:38]2-[#6@@:53](\[#8:54]-[#15:55](-[#8:58])(-[#8:57])=[#8:56])-[#6@@:51](\[#8:52])-[#6@:40](/[#7:41]3:[#6:50]4:[#6:44](:[#6:45](:[#7:47]:[#6:48]:[#7:49]:4)-[#7:46]):[#7:43]:[#6:42]:3)-[#8:39]-2)(-[#8:35])=[#8:34])(-[#8:31])=[#8:30])(-[#6:26])-[#6:25])/[#8:23])=[#8:21])=[#8:16])=[#8:10]):[#6:6](-[#8:7]):[#6:5]:[#6:4]:[#6:3]:1>>[#6]-[#6:5]1:[#6:6](-[#8:7]):[#6:8](-[#6:9](-[#16:11]-[#6:12]-[#6:13]-[#7:14]-[#6:15](-[#6:17]-[#6:18]-[#7:19]-[#6:20](-[#6@@:22](-[#6:24](-[#6:27]-[#8:28]-[#15:29](-[#8:32]-[#15:33](-[#8:36]-[#6:37]/[#6@@:38]2-[#6@@:53](\[#8:54]-[#15:55](-[#8:58])(-[#8:57])=[#8:56])-[#6@@:51](\[#8:52])-[#6@:40](/[#7:41]3:[#6:50]4:[#6:44](:[#6:45](:[#7:47]:[#6:48]:[#7:49]:4)-[#7:46]):[#7:43]:[#6:42]:3)-[#8:39]-2)(-[#8:35])=[#8:34])(-[#8:31])=[#8:30])(-[#6:26])-[#6:25])/[#8:23])=[#8:21])=[#8:16])=[#8:10]):[#6:2](-[#6:1]):[#6:3]:[#6:4]:1
  evidence: In vitro assay; doi:10.1021/ja1050814

References: doi:10.1021/ja1050814